Leucine increases protein synthesis by activation of the mTOR signaling pathway
Novel metabolic and physiological functions of branched chain amino acids: a review. Shihai Zhang, et al. J Anim Sci Biotechnol. 2017;8:10. PMC5260006, F3

Leucine increases protein synthesis by activation of the mTOR signaling pathway. Leucine enhanced muscle synthesis via the mammalian target of rapamycin (mTOR) pathway leading to phosphorylation of its downstream target proteins, eukaryotic initiation factor 4E-binding protein (4E-BP1) and p70 ribosomal S6 kinase 1 (S6K1). Under unphosphorylated conditions, 4EBP1 tightly binds to eIF4E, forming the inactive eIF4E · 4EBP1 complex. During anabolic conditions, mTORC1 induces the phosphorylation of 4EBP1, resulting in the dissociation of eIF4E from the inactive complex and allowing eIF4E to form an active complex with eIF4G. The process of association of eIF4E with eIF4G is obligatory for the binding of the 43S pre-initiation complex with mRNA. S6K1 is another mTORC1 substrate that participates in the regulation of mRNA translation. This kinase plays an important role in the regulation of terminal oligopyrimidine mRNA which is responsible for the translation of proteins involved in the protein synthetic apparatus

Candidate Homo sapiens genes, from OCR of the figure and alias matching: EIF4G2, EIF4G3, MTOR, EIF4G1, EIF4E, EIF4EBP1
